Organism: Rubrobacter xylanophilus (strain DSM 9941 / JCM 11954 / NBRC 16129 / PRD-1)

Sub-pathway: sulfite from sulfate
Step 1 of 3: Sulfate adenylyltransferase, gene sat (Rxyl_0966), UniProt Q1AXE5, EC 2.7.7.4
  sulfate + ATP + H(+) = adenosine 5'-phosphosulfate + diphosphate [RHEA:18133]
  Evidence for the pathway: by sequence model

Pathway: hydrogen sulfide biosynthesis (sulfur metabolism) in Rubrobacter xylanophilus (strain DSM 9941 / JCM 11954 / NBRC 16129 / PRD-1).
